Left side:
- (4Z,7Z,10Z,13Z,16Z,19Z)-docosahexaenoate: CHEBI:77016; formula C22H31O2, charge -1; SMILES CC/C=C\C/C=C\C/C=C\C/C=C\C/C=C\C/C=C\CCC(=O)[O-]
- O2 [dioxygen]: CHEBI:15379; formula O2, charge 0; SMILES O=O
Right side:
- (17S)-hydroperoxy-(4Z,7Z,10Z,13Z,15E,19Z)-docosahexaenoate [(4Z,7Z,10Z,13Z,15E,17S,19Z)-17-hydroperoxydocosahexaenoate]: CHEBI:133795; formula C22H31O4, charge -1; SMILES CC/C=C\C[C@@H](/C=C/C=C\C/C=C\C/C=C\C/C=C\CCC(=O)[O-])OO
Reaction SMILES (left to right): CC/C=C\C/C=C\C/C=C\C/C=C\C/C=C\C/C=C\CCC(=O)[O-].O=O>>CC/C=C\C[C@@H](/C=C/C=C\C/C=C\C/C=C\C/C=C\CCC(=O)[O-])OO
Status: approved, chemically balanced.

Enzymes curated in Swiss-Prot (13 proteins, 10 organisms):
- Glycine max (Soybean) (Glycine hispida): LOX1.1, Seed linoleate 13S-lipoxygenase-1 (P08170; physiological direction left-to-right; experimental; PMID:19324874)
- Homo sapiens (Human): ALOX5, Polyunsaturated fatty acid 5-lipoxygenase (P09917; physiological direction left-to-right; experimental; PMID:32404334); ALOX15, Polyunsaturated fatty acid lipoxygenase ALOX15 (P16050; physiological direction left-to-right; experimental; PMID:32404334)
- Pseudomonas aeruginosa (strain ATCC 15692 / DSM 22644 / CIP 104116 / JCM 14847 / LMG 12228 / 1C / PRS 101 / PAO1): loxA, Lipoxygenase LoxA (Q9I4G8; physiological direction left-to-right; experimental; PMID:27500637)
- Bos taurus (Bovine): ALOX15, Polyunsaturated fatty acid lipoxygenase ALOX15 (P27479; physiological direction left-to-right; by similarity)
- Mesocricetus auratus (Golden hamster): ALOX5, Polyunsaturated fatty acid 5-lipoxygenase (P51399; physiological direction left-to-right; by similarity)
- Mus musculus (Mouse): Alox15, Polyunsaturated fatty acid lipoxygenase ALOX15 (P39654; physiological direction left-to-right; by similarity); Alox5, Polyunsaturated fatty acid 5-lipoxygenase (P48999; physiological direction left-to-right; by similarity)
- Oryctolagus cuniculus (Rabbit): ALOX15, Polyunsaturated fatty acid lipoxygenase ALOX15 (P12530; physiological direction left-to-right; by similarity)
- Pongo abelii (Sumatran orangutan) (Pongo pygmaeus abelii): ALOX15, Polyunsaturated fatty acid lipoxygenase ALOX15 (Q5RBE8; physiological direction left-to-right; by similarity)
- Rattus norvegicus (Rat): Alox5, Polyunsaturated fatty acid 5-lipoxygenase (P12527; physiological direction left-to-right; by similarity); Alox15, Polyunsaturated fatty acid lipoxygenase ALOX15 (Q02759; physiological direction left-to-right; by similarity)
- Sus scrofa (Pig): ALOX15, Polyunsaturated fatty acid lipoxygenase ALOX15 (P16469; physiological direction left-to-right; by similarity)

Literature: PMID:19324874, PMID:27500637, PMID:32404334

These participants make up RHEA:50840: (4Z,7Z,10Z,13Z,16Z,19Z)-docosahexaenoate + O2 = (17S)-hydroperoxy-(4Z,7Z,10Z,13Z,15E,19Z)-docosahexaenoate
Cross-references: Reactome R-HSA-9020275.3; MetaCyc RXN66-510
